MNXR179490: RXN-7247

Reaction: 1D-myo-inositol 1,2,3,4,5-pentakisphosphate + H2O = 1D-myo-inositol 1,2,3,6-tetrakisphosphate + phosphate
Mass and charge balanced.
Compounds:
- 1D-myo-inositol 1,2,3,4,5-pentakisphosphate (MNXM733901; chebi:177294), C6H7O21P5, charge -10, SMILES O=P([O-])([O-])O[C@@H]1[C@@H](OP(=O)([O-])[O-])[C@H](OP(=O)([O-])[O-])[C@@H](O)[C@H](OP(=O)([O-])[O-])[C@@H]1OP(=O)([O-])[O-]
- H2O (WATER; mnx:WATER), H2O, charge 0, SMILES [H]O[H]
- 1D-myo-inositol 1,2,3,6-tetrakisphosphate (MNXM8503; chebi:195534), C6H8O18P4, charge -8, SMILES O=P([O-])([O-])O[C@@H]1[C@H](OP(=O)([O-])[O-])[C@H](OP(=O)([O-])[O-])[C@@H](O)[C@H](O)[C@H]1OP(=O)([O-])[O-]
- phosphate (MNXM9; chebi:43474), HO4P, charge -2, SMILES [H]OP(=O)([O-])[O-]

The same reaction in each source database:
- ModelSEED rxn30892 (RXN-7247; reac_918): H2O + Inositol 1,2,3,5,6-pentakisphosphate = Phosphate + 1D-myo-inositol (1,2,3,6) tetrakisphosphate
